Organism: Homo sapiens

Regulation collected from pathway and interaction resources:
1. TCTN1 (Tectonic-1) acts on [this gene product] [CellTalkDB, Cellinker, Fantom5, Ramilowski2015, connectomeDB2020, iTALK, talklr; PMID 21725307]

Intercellular roles and location: adhesion, cell adhesion, cell surface, extracellular, intracellular, peripheral, plasma membrane, receptor, transmembrane

Target: TMEM67
Identifier: Q5HYA8
Protein name: Meckelin